One subsystem of OptFlux repository model iMF721, a genome-scale metabolic model of an organism that the file does not name: 2 reactions and 2 genes.
The model file names no subsystems; reactions are grouped by the subsystem or pathway that their identifiers have in BiGG, VMH, KEGG or MetaCyc, so a group may be only a fragment of its pathway.

- H+ + L-Cysteate ⇌ CO2 + Taurine in the cytosol. 3-Sulfoalanine carboxy-lyase (EC 4.1.1.-, 4.1.1.15, 4.1.1.29), encoded by PSHAa2644.
- O2 + 2-Oxoglutarate + Taurine → CO2 + Succinate + Sulfite + Aminoacetaldehyde in the cytosol. Taurine, 2-oxoglutarate:O2 oxidoreductase (sulfite-forming) (EC 1.14.11.17), encoded by PSHAa2147.

Subsystem: Taurine and hypotaurine metabolism